D-xylotriono-1,5-lactone (cpd38369) in ModelSEED biochemistry

formula C15H24O13, charge 0; SMILES O=C1OC[C@@H](O[C@@H]2OC[C@@H](O[C@@H]3OC[C@@H](O)[C@H](O)[C@H]3O)[C@H](O)[C@H]2O)[C@H](O)[C@H]1O; InChIKey GBPWGBKZMRUFCA-WKURFPTNSA-N

Synonyms: beta-D-Xylp-(1->4)-beta-D-Xylp-(1->4)-D-xylonopyranose-1,5-lactone; beta-D-xylosyl-(1->4)-beta-D-xylosyl-(1->4)-D-xylono-1,5-lactone

ChEBI 143164

Formed in:
- O2 + xylotriose => H2O2 + D-xylotriono-1,5-lactone (rxn54697)
Consumed in:
- H2O + D-xylotriono-1,5-lactone <=> H+ + D-xylotrionate (rxn54700)